Pathway figure: Formation and function of 16:1-PI in the signaling of the lipokine 16:1 in Swiss 3T3 cells
Paper: Palmitoleate Is a Mitogen, Formed upon Stimulation with Growth Factors, and Converted to Palmitoleoyl-phosphatidylinositol. Andreas Koeberle, et al. J Biol Chem. 2012 Aug 3;287(32):27244-27254. PMC3411066, F6
Text mining of the figure suggests these Homo sapiens genes: FAS, GPAT4, GPAT3, GPAT2, LPA, PC
Text mining of the figure suggests these Mus musculus genes: Fas, Gpat4, Gpat3, Gpat2, pc, Ps, pl

Caption: Formation and function of 16:1-PI in the signaling of the lipokine 16:1 in Swiss 3T3 cells. Glycerol 3-phosphate (G3P) is converted to PA during de novo biosynthesis of PLs. Dephosphorylation of PA yields DAG that is coupled to choline or ethanolamine for PC and PE biosynthesis. PS is formed from PC or PE by the exchange of the headgroup. Activation of PA as CDP-DAG initiates PG and PI biosynthesis. The lipokine 16:1 is endogenously formed in response to insulin and growth factors (GFs) or taken up from extracellular stores. 16:1 is subsequently incorporated into 16:1-PA, which is specifically converted to 16:1-PI through CDP-DAG synthase and PI synthase (de novo PI biosynthesis). The formation of 16:1-PI through LPIATs (remodeling PI biosynthesis) is negligible, instead. Levels of 16:1-PI correlate with cell proliferation. LPA, lyso-PA; LPI, lyso-PI; GPAT, glycerol-3-phosphate acyltransferase; ACC, acetyl-CoA carboxylase; FAS, fatty acid synthase; LPAAT, lysophosphatidic acid acyltransferase. Blue, preferred metabolic fate of 16:1. Dashed arrow, unfavored metabolic pathway.
